Pathway: biotin biosynthesis
Organism: Yersinia pseudotuberculosis serotype IB (strain PB1/+)

Class: Cofactor biosynthesis

Member: 8-amino-7-oxononanoate synthase, gene bioF (YPTS_1262), UniProt B2K8T1, EC 2.3.1.47
  6-carboxyhexanoyl-[ACP] + L-alanine + H(+) = (8S)-8-amino-7-oxononanoate + holo-[ACP] + CO2 [RHEA:42288]
  Cofactors: pyridoxal 5'-phosphate
  Evidence for the pathway: by sequence model
Member: Pimeloyl-[acyl-carrier protein] methyl ester esterase, gene bioH (YPTS_3967), UniProt B2K5V7, EC 3.1.1.85
  6-carboxyhexanoyl-[ACP] methyl ester + H2O = 6-carboxyhexanoyl-[ACP] + methanol + H(+) [RHEA:42700]
  Location: Cytoplasm
  Evidence for the pathway: by sequence model

Sub-pathway: biotin from 7,8-diaminononanoate
Step 2 of 2: Biotin synthase, gene bioB (YPTS_1261), UniProt B2K8T0, EC 2.8.1.6
  (4R,5S)-dethiobiotin + (sulfur carrier)-SH + 2 reduced [2Fe-2S]-[ferredoxin] + 2 S-adenosyl-L-methionine = (sulfur carrier)-H + biotin + 2 5'-deoxyadenosine + 2 L-methionine + 2 oxidized [2Fe-2S]-[ferredoxin] [RHEA:22060]
  Cofactors: [4Fe-4S] cluster, [2Fe-2S] cluster
  Function: Catalyzes the conversion of dethiobiotin (DTB) to biotin by the insertion of a sulfur atom into dethiobiotin via a radical-based mechanism.
  Evidence for the pathway: by sequence model
